Type: protein
Organism: Homo sapiens

Targets:
- [this protein] up-regulates the activity of AP-2 complex (complex) by binding. PMID 29782852
- [this protein] up-regulates the activity of TGFBR1 by binding. PMID 29782852
- [this protein] is a component of V-ATPase (complex). PMID 33065002

Regulator: ATP6V1H
Identifier: Q9UI12
Protein name: V-type proton ATPase subunit H